Type: complex
Organism: Homo sapiens

Curated causal relations that act on it:
1. DHDDS (Dehydrodolichyl diphosphate synthase complex subunit DHDDS) is a component of [this complex].
  Evidence (PMID 32817466; Homo sapiens): The enzyme, cis-prenyltransferase (cis-PTase), composed of two subunits, NgBR and DHDDS, is essential for protein glycosylation reactions in all higher eukaryotes. Here, we report the crystal structure of the human [this complex], which represents an atomic resolution structure for any heterodimeric cis-PTase. The crystal structure sheds light on how NgBR stabilizes DHDDS through dimerization, participates in the enzyme's active site through its C-terminal -RXG- motif, and how phospholipids markedly stimulate cis-PTase activity.
2. NUS1 (Dehydrodolichyl diphosphate synthase complex subunit NUS1) is a component of [this complex].
  Evidence (PMID 32817466; Homo sapiens): The enzyme, cis-prenyltransferase (cis-PTase), composed of two subunits, NgBR and DHDDS, is essential for protein glycosylation reactions in all higher eukaryotes. Here, we report the crystal structure of the human [this complex], which represents an atomic resolution structure for any heterodimeric cis-PTase. The crystal structure sheds light on how NgBR stabilizes DHDDS through dimerization, participates in the enzyme's active site through its C-terminal -RXG- motif, and how phospholipids markedly stimulate cis-PTase activity.

Regulated entity: NgBR/DHDDS complex
Identifier: SIGNOR-C728
Members: DHDDS, NUS1